Pathway: L-arginine biosynthesis
Organism: Bacillus velezensis (strain DSM 23117 / BGSC 10A6 / LMG 26770 / FZB42) (Bacillus amyloliquefaciens subsp. plantarum)

Class: Amino-acid biosynthesis

Regulator: Arginine repressor, gene argR (RBAM_022580), UniProt A7Z6J3
  Location: Cytoplasm
  Function: Regulates arginine biosynthesis genes.

Sub-pathway: L-arginine from L-ornithine and carbamoyl phosphate
Step 2 of 3: Argininosuccinate synthase, gene argG (RBAM_026380), UniProt A7Z7M0, EC 6.3.4.5
  L-citrulline + L-aspartate + ATP = 2-(N(omega)-L-arginino)succinate + AMP + diphosphate + H(+) [RHEA:10932]
  Location: Cytoplasm
  Evidence for the pathway: by sequence model
Step 3 of 3: Argininosuccinate lyase, gene argH (RBAM_026370), UniProt A7Z7L9, EC 4.3.2.1
  2-(N(omega)-L-arginino)succinate = fumarate + L-arginine [RHEA:24020]
  Location: Cytoplasm
  Evidence for the pathway: by sequence model

Sub-pathway: N(2)-acetyl-L-ornithine from L-glutamate
Step 2 of 4: Acetylglutamate kinase, gene argB (RBAM_011210), UniProt A7Z3A9, EC 2.7.2.8
  N-acetyl-L-glutamate + ATP = N-acetyl-L-glutamyl 5-phosphate + ADP [RHEA:14629]
  Location: Cytoplasm
  Function: Catalyzes the ATP-dependent phosphorylation of N-acetyl-L-glutamate.
  Evidence for the pathway: by sequence model
Step 3 of 4: N-acetyl-gamma-glutamyl-phosphate reductase, gene argC (RBAM_011190), UniProt A7Z3A7, EC 1.2.1.38
  N-acetyl-L-glutamate 5-semialdehyde + phosphate + NADP(+) = N-acetyl-L-glutamyl 5-phosphate + NADPH + H(+) [RHEA:21588]
  Location: Cytoplasm
  Function: Catalyzes the NADPH-dependent reduction of N-acetyl-5-glutamyl phosphate to yield N-acetyl-L-glutamate 5-semialdehyde.
  Evidence for the pathway: by sequence model
